Chorismate biosynthesis in Prochlorococcus marinus (strain MIT 9515)

Class: Metabolic intermediate biosynthesis

Sub-pathway: chorismate from D-erythrose 4-phosphate and phosphoenolpyruvate
Step 2 of 7: 3-dehydroquinate synthase, gene aroB (P9515_07551), UniProt A2BW03, EC 4.2.3.4
  7-phospho-2-dehydro-3-deoxy-D-arabino-heptonate = 3-dehydroquinate + phosphate [RHEA:21968]
  Cofactors: Co(2+), Zn(2+), NAD(+)
  Location: Cytoplasm
  Function: Catalyzes the conversion of 3-deoxy-D-arabino-heptulosonate 7-phosphate (DAHP) to dehydroquinate (DHQ).
  Evidence for the pathway: by sequence model
Step 3 of 7: 3-dehydroquinate dehydratase, gene aroQ (P9515_04491), UniProt A2BV47, EC 4.2.1.10
  3-dehydroquinate = 3-dehydroshikimate + H2O [RHEA:21096]
  Evidence for the pathway: by sequence model
Step 4 of 7: Shikimate dehydrogenase (NADP(+)), gene aroE (P9515_18961), UniProt A2BZ92, EC 1.1.1.25
  shikimate + NADP(+) = 3-dehydroshikimate + NADPH + H(+) [RHEA:17737]
  Evidence for the pathway: by sequence model
Step 6 of 7: 3-phosphoshikimate 1-carboxyvinyltransferase, gene aroA (P9515_06781), UniProt A2BVS6, EC 2.5.1.19
  3-phosphoshikimate + phosphoenolpyruvate => 5-O-(1-carboxyvinyl)-3-phosphoshikimate + phosphate [RHEA:21256]
  Location: Cytoplasm
  Evidence for the pathway: by sequence model
Step 7 of 7: Chorismate synthase, gene aroC (P9515_02561), UniProt A2BUK4, EC 4.2.3.5
  5-O-(1-carboxyvinyl)-3-phosphoshikimate = chorismate + phosphate [RHEA:21020]
  Cofactors: FMNH2
  Evidence for the pathway: by sequence model
